MNXR206224: reaction in the MetaNetX namespace

Reaction: 2-Stearoylglycerophosphocholine (MNXM1582928) [side 1] = 2-Stearoylglycerophosphocholine (MNXM1582928) [side 2]
Mass and charge balanced. Transport between compartments.
Compounds:
- 2-Stearoylglycerophosphocholine (MNXM1582928; vmhM:pchol2ste_hs)

The same reaction in each source database:
- VMH PCHOL2STE_HSt1e: 2-Stearoylglycerophosphocholine [extracellular] => 2-Stearoylglycerophosphocholine [cytosol]
